González-Domenech2012_MetabolicNetwork_iCG230 (BioModels MODEL1110130001): Exchange and demand reactions
Organism: Blattabacterium cuenoti
47 reactions.

Boundary reactions, extraorganism, leaves the system: Acetate_C2H3O2; L-Alanine_C3H7NO2; L-Arginine_C6H15N4O2; L-Aspartate_C4H6NO4; L-Cysteine_C3H7NO2S; Formate_CH1O2; D-Fructose_C6H12O6; Fumarate_C4H2O4; L-Glutamate_C5H8NO4; D-Glyceraldehyde_C3H6O3; Glycerol_C3H8O3; Glycolate_C2H3O3; L-Histidine_C6H9N3O2; L-Isoleucine_C6H13NO2; L-Leucine_C6H13NO2; L-Lysine_C6H15N2O2; L-Malate_C4H4O5; L-Methionine_C5H11NO2S; Ammonium_H4N; L-Phenylalanine_C9H11NO2; Pyruvate_C3H3O3; L-Serine_C3H7NO3; Succinate_C4H4O4; L-Threonine_C4H9NO3; L-Tryptophan_C11H12N2O2; L-Tyrosine_C9H11NO3; Urea_CH4N2O; L-Valine_C5H11NO2.

Boundary reactions, extraorganism, closed by default: 2-Oxoglutarate.

Boundary reactions, extraorganism, both ways: L-Asparagine_C4H8N2O3; CO2_CO2; (S)-Dihydroorotate_C5H5N2O4; Fe2+_Fe; L-Glutamine_C5H10N2O3; Glycine_C2H5NO2; H2O_H2O; Hydrogen sulfide_H2S; H+_H; potassium_K; Sodium_Na; Nicotinate_C6H4NO2; Phosphate_HO4P; (R)-Pantothenate_C9H16NO5; Porphobilinogen_C10H13N2O4; L-Proline_C5H9NO2; Thiamin_C12H17N4OS.

Boundary reactions, extraorganism, enters the system: O2_O2.